MPS1 (SGD:S000002186)
Organism: Saccharomyces cerevisiae S288C
Type: Gene Ontology causal activity model

Annotated activities:
- MPS1 has kinetochore binding [direct assay: PMID 31405987]
- MPS1 acts in spindle assembly [mutant phenotype: PMID 15668173]
- MPS1 acts in mitotic spindle assembly checkpoint signaling [genetic interaction, mutant phenotype: PMID 8567717]
- MPS1 acts in regulation of attachment of spindle microtubules to kinetochore [mutant phenotype: PMID 23334295]
- MPS1 acts in protein localization to kinetochore (input BUB1) [genetic interaction: PMID 24402315]
- MPS1 acts in spindle pole body duplication [mutant phenotype: PMID 1869587]
- MPS1 acts in sister chromatid biorientation [mutant phenotype: PMID 18060784]
- MPS1 has protein kinase activity [high throughput direct assay: PMID 16319894]
- MPS1 has protein serine/threonine kinase activity; input STU1; part of centromere clustering [direct assay, mutant phenotype: PMID 42461244]
- MPS1 has protein serine/threonine kinase activity; input ASK1; input DAD1; input DAM1; input DUO1; input SPC19; input SPC34 [direct assay: PMID 25382489]
- MPS1 has protein serine/threonine kinase activity; input SPC110 [direct assay: PMID 11278681]
- MPS1 has protein serine/threonine/tyrosine kinase activity [direct assay, mutant phenotype: PMID 15668173, PMID 7737118]
Other statements:
- MPS1 (located in kinetochore) [direct assay: PMID 11827982]
- MPS1 (located in spindle pole body) [direct assay: PMID 11827982]